Reaction catalysed:
- uracil + A + H2O = barbiturate + AH2 + H(+)
- thymine + A + H2O = 5-methylbarbiturate + AH2 + H(+)
Rhea reactions: thymine + A + H2O = 5-methylbarbiturate + AH2 + H(+) (RHEA:13469); uracil + A + H2O = barbiturate + AH2 + H(+) (RHEA:22752)
Cofactors recorded on its proteins: Mo-molybdopterin cytosine dinucleotide (1), FAD (1), [2Fe-2S] cluster (1)

Swiss-Prot proteins (3 in 1 organisms):
- Rhodococcus erythropolis (Arthrobacter picolinophilus): utdh-l (B0M0V4), utdh-m (B0M0V2), utdh-s (B0M0V3)

This is EC 1.17.99.4, uracil/thymine dehydrogenase.
Other names: uracil dehydrogenase; uracil oxidase; uracil-thymine oxidase
Class: Oxidoreductases (EC 1.-.-.-) > Acting on CH or CH2 groups (EC 1.17.-.-) > With other acceptors (EC 1.17.99.-)
Comments:
- Forms part of the oxidative pyrimidine-degrading pathway in some microorganisms, along with EC 3.5.2.1 and EC 3.5.1.95.
- Mammals, plants and other microorganisms utilize the reductive pathway, comprising EC 1.3.1.1 or EC 1.3.1.2, EC 3.5.2.2 and EC 3.5.1.6, with the ultimate degradation products being an L-amino acid, NH3 and CO2.
- Formerly EC 1.1.99.19 and EC 1.2.99.1.
